# yagU

Organism: Escherichia coli K-12 MG1655
Source: RegulonDB 14.5
Location: 302991-303605, forward strand
Promoter sequences: the transcription start is the capital letter

Genes in order:
1. yagU (b0287): DUF1440 domain-containing inner membrane protein YagU

Transcription units:
- yagU; activated by Nac. Weak evidence.
